Pathway figure: AP2 is involved in multiple stages of the viral life cycle
Paper: AP2: an indispensable host factor in virus infection. Rui Li, et al. J Virol. 2026 Feb;100(2). PMC12911872, F3

Caption: AP2 is involved in multiple stages of the viral life cycle. Top panel: overview diagram of AP2 involvement in the various stages of the viral life cycle. ① AP2 is not involved in viral attachment. ② AP2 mediates viral entry. ③ AP2 supports viral replication. ④ AP2 contributes to viral assembly. ⑤ AP2 participates in viral release. Bottom panel: schematic of the detailed mechanisms of AP2 involved in the viral life cycle. AP2 mediates viral entry from the cell membrane to the cytoplasm via the CME pathway (top left row). AP2 transports viral replication-associated proteins to the ER or nucleus for genome replication, transcription, and translation (top right row). AP2 transports viral components to lipid droplets, ER, Golgi apparatus, or plasma membrane for virion assembly (bottom left row). AP2 transports the mature virions to plasma membrane for release or recruits actin to promote the scission of virus-containing vesicles from the budding sites (bottom left row)
